Reaction: NADH (MNXM10) + H(+) (MNXM1) + scyllo-inosine (MNXM90317) = inositol (MNXM727692) + NAD(+) (MNXM8)
Mass and charge balanced.
Compounds:
- NADH (MNXM10; chebi:57945), C21H27N7O14P2, charge -2, SMILES NC(=O)C1=CN([C@@H]2O[C@H](COP(=O)([O-])OP(=O)([O-])OC[C@H]3O[C@@H](N4C=NC5=C4N=CN=C5N)[C@H](O)[C@@H]3O)[C@@H](O)[C@H]2O)C=CC1
- H(+) (MNXM1; mnx:PROTON), H, charge 1, SMILES [H+]
- scyllo-inosine (MNXM90317; chebi:50920), C6H10O6, charge 0, SMILES O=C1[C@H](O)[C@H](O)[C@@H](O)[C@H](O)[C@H]1O
- inositol (MNXM727692; chebi:24848), C6H12O6, charge 0, SMILES OC1C(O)C(O)C(O)C(O)C1O
- NAD(+) (MNXM8; chebi:57540), C21H26N7O14P2, charge -1, SMILES NC(=O)C1=CC=C[N+]([C@@H]2O[C@H](COP(=O)([O-])OP(=O)([O-])OC[C@H]3O[C@@H](N4C=NC5=C4N=CN=C5N)[C@H](O)[C@@H]3O)[C@@H](O)[C@H]2O)=C1

The same reaction in each source database:
- SABIO-RK: NAD+ + D-chiro-Inositol = NADH + H+ + 2D-2,3,5/4,6-Pentahydroxycyclohexanone

Names: D-chiro-inositol 1-dehydrogenase
EC numbers: 1.1.1.369 (D-chiro-inositol 1-dehydrogenase)
Source identifiers: SABIO-RK 13511
MetaNetX MNXR150709
